The Mg2+/Ca2+ Uniporter (MCU) Family (TC 1.A.77)

Transporter Classification Database family. Class 1: Channels/Pores; subclass 1.A: α-Type Channels. 88 transport systems.

1.A.77.1.1  Inner membrane 40KD mitochondrial Ca2+ channel-forming uniporter, MCU or MICU2 (DUF607; 350 aas; coiled coil domain protein 109 A) (De Stefani et al., 2011; Drago et al., 2011). It functions with MICU1, an essential component of the system, as well as the gatekeeper for Ca2+ uptake (Mallilankaraman et al. 2012a; Mallilankaraman et al. 2012b). It contributes to metabolism-insulin secretion coupling in clonal pancreatic beta-cells (Alam et al. 2012). MCU-mediated Ca2+ uptake in beta cells is essential to establish a nutrient-induced mitochondrial pH gradient which is critical for sustained ATP synthesis and metabolism-secretion coupling in insulin-releasing cells (Quan et al. 2015). The mitochondrial calcium uniporter of pulmonary type 2 cells determines the severity of acute lung injury (Islam et al. 2022). Regulation of mitochondrial calcium uptake by the mitochondrial calcium uniporter complex is crucial for heart function. It has been demonstrated that mitochondrial calcium uptake (MICU)1 and MICU2, regulatory subunits of the complex, help maintain calcium homeostasis in cardiac mitochondria, provide potential targets for therapies aimed at improving mitochondrial function in heart disease (Ozkurede et al. 2024).
  Example: MCU of Mus musculus (Q3UMR5) [Animals]
  Substrates: calcium(2+)
  Protein: Mcu (Q3UMR5) - Calcium uniporter protein, mitochondrial - Mus musculus (Mouse) - 3 TMS - Mitochondrion inner membrane / Multi-pass membrane protein
  PMIDs: 16141072, 19468303, 15489334, 21685886, 21685888
  Pfam: PF04678

1.A.77.1.2  MCU homologue of 338 aas and 2 TMSs.
  Example: MCU homologue of Arabidopsis thaliana (Q1PE15) [Plants]
  Substrates: calcium(2+), magnesium(2+)
  Protein: MCU4 (Q1PE15) - Calcium uniporter protein 4, mitochondrial - Arabidopsis thaliana (Mouse-ear cress) - 2 TMS
  PMIDs: 10617198, 11130714
  Pfam: PF04678

1.A.77.1.3  Algal MCU homologue (300 aas; 2 TMSs)
  Example: MCU homologue of Chlamydomonas reinhardtii (A8J6W0) [Algae]
  Substrates: calcium(2+), magnesium(2+)
  Protein: A8J6W0 - Predicted protein - Chlamydomonas reinhardtii - 2 TMS
  PMIDs: 17932292
  Pfam: PF04678

1.A.77.1.4  Slime mold MCU homologue of 275 aas and 2 TMSs. The structure of the N-terminal domain (NTD) has been solved at 1.7 A resolution (Yuan et al. 2020). The oligomeric DdMCU-NTD contains four helices and two strands arranged in a fold that is completely different from the known structures of other MCU-NTD homologues. This domain may regulate channel activity (Yuan et al. 2020).
  Example: MCU homologue of Dictyostellium discoideum (Q54LT0) [Slime molds]
  Substrates: calcium(2+), magnesium(2+)
  Protein: mcu (Q54LT0) - Calcium uniporter protein, mitochondrial - Dictyostelium discoideum (Social amoeba) - 2 TMS
  Structures: 5Z2H, 5Z2I
  PMIDs: 15875012
  Pfam: PF04678

1.A.77.1.5  Fungal MCU homologue of 493 aas and 2 TMS. The cryo-electron microscopy structure of the full-length MCU to an overall resolution of ~3.7 Å has been determined (Yoo et al. 2018). The structure reveals a tetrameric architecture, with the soluble and transmembrane domains adopting different symmetric arrangements within the channel. The conserved W-D-Phi-Phi-E-P-V-T-Y sequence motif of the MCU pore forms a selectivity filter comprising two acidic rings separated by one helical turn along the central axis of the channel pore (Yoo et al. 2018).
  Example: MCU homologue of Neurospora crassa (Q7S4I4) [Fungi]
  Substrates: calcium(2+), magnesium(2+)
  Protein: mcu (Q7S4I4) - Calcium uniporter protein, mitochondrial - Neurospora crassa (strain ATCC 24698 / 74-OR23-1A / CBS 708.71 / DSM 1257 / FGSC 987) - 2 TMS
  Structures: 6DT0
  PMIDs: 12712197
  Pfam: PF04678

1.A.77.1.6  MCU homologue of 355 aas; 4 TMSs (2+2) (Docampo et al. 2013).
  Example: MCU homologue of Trypanosoma cruzi (E7KWU4) [Euglenozoa]
  Substrates: calcium(2+), magnesium(2+)
  Protein: E7KWU4 - Putative uncharacterized protein - Trypanosoma cruzi - 4 TMS
  Pfam: PF04678

1.A.77.1.7  Mitochondrial Ca2+ Uniporter, a channel complex. MCU is a putative 5TMS protein (307 aas) with homology to MCU Ca2+/Mg2+ channels in the C-terminal 2TMS domain. The N-terminal domain is found only in Trypanosoma and Leishmania species. The TbMCU complex possesses four subunits, MCU (307 aas), MCUb (214 aas), MCUc (254 aas) and MCUd (249 aas)), present only in trypanosomatids and required for Ca2+ transport. These four subunits interact through their transmembrane helices to form hetero-oligomers in a ~380 KDa complex (Huang and Docampo 2018).
  Example: Channel homologues of Trypanosoma brucei MCU MCUb MCUc MCUd [Euglenozoa]
  Substrates: calcium(2+), magnesium(2+)
  Proteins: Tb10.70.5600 (Q38C29) - Uncharacterized protein - Trypanosoma brucei brucei (strain 927/4 GUTat10.1) - 2 TMS; Tb10.100.0180 (Q38CK8) - Uncharacterized protein - Trypanosoma brucei brucei (strain 927/4 GUTat10.1) - 2 TMS; Tb11.02.1760 (Q385Z1) - Uncharacterized protein - Trypanosoma brucei brucei (strain 927/4 GUTat10.1) - 3 TMS; Tb11.47.0014 (Q387B7) - Uncharacterized protein - Trypanosoma brucei brucei (strain 927/4 GUTat10.1) - 3 TMS

1.A.77.1.8  Ciliate MCU homologue 362 aas; 2 TMSs
  Example: MCU homologue of Paramecium tetraurelia (A0E7U6) [Alveolata (Ciliates)]
  Substrates: calcium(2+), magnesium(2+)
  Protein: GSPATT00024091001 (A0E7U6) - Chromosome undetermined scaffold_81, whole genome shotgun sequence - Paramecium tetraurelia - 2 TMS
  PMIDs: 17086204
  Pfam: PF04678

1.A.77.1.9  MCU homologue (766 aas; 2 TMSs)
  Example: MCU homologue of Cytophaga hutchinsonii (Q11Z39) [Bacteria]
  Substrates: calcium(2+), magnesium(2+)
  Protein: Q11Z39 - Putative uncharacterized protein - Cytophaga hutchinsonii (strain ATCC 33406 / NCIMB 9469) - 3 TMS
  PMIDs: 17400776
  Pfam: PF04678

1.A.77.1.10  MCU homologue (355 aas; 2 TMSs)
  Example: MCU homologue of Chlorobium phaeobacteroides (A1BIL6) [Bacteria]
  Substrates: calcium(2+), magnesium(2+)
  Protein: A1BIL6 - Putative uncharacterized protein - Chlorobium phaeobacteroides (strain DSM 266) - 3 TMS
  Pfam: PF04678

1.A.77.1.11  Mitochondrial calcium uniporter, MCU, of 362 aas
  Example: MCU of Tetrahymena thermophila [Alveolata (Ciliates)]
  Substrates: calcium(2+)
  Protein: TTHERM_00561290 (I7M0N6) - Uncharacterized protein - Tetrahymena thermophila (strain SB210) - 2 TMS

1.A.77.1.12  The mitochondrial calcium uniporter regulatory subunit MCUb of 336 aas; part of the MCU complex (Sancak et al. 2013). MCU regulates procoagulant platelet formation (Kholmukhamedov et al. 2018) and interacts with the c-subunit of the mitochondrial ATPase (Huang and Docampo 2020). It functions in animals (but not in fungi or protozoans) with another protein, EMRE or SMDT1 of 107 aas (TC# 8.A.45.1.1) that interacts with and renders the channel functional (MacEwen et al. 2020). The mitochondrial calcium uniporter of pulmonary type 2 cells determines the severity of acute lung injury (Islam et al. 2022). Metal coordination complexes, particularly multinuclear ruthenium complexes, are the most widely investigated MCU inhibitors due to both their potent inhibitory activities as well as their longstanding use for this application (Huang and Wilson 2023). Diquat exposure causes brainstem demyelination by upregulating the mitochondrial calcium uniporter (Zhou et al. 2025).
  Example: MCUb of Homo sapiens [Animals]
  Substrates: calcium(2+)
  Protein: MCUB (Q9NWR8) - Calcium uniporter regulatory subunit MCUb, mitochondrial - Homo sapiens (Human) - 3 TMS - Mitochondrion inner membrane / Multi-pass membrane protein

1.A.77.1.13  Mitochondrial calcium uniporter of 658 aas (Docampo et al. 2013).
  Example: MCU of Monosiga brevicollis [Choanoflagellates]
  Substrates: calcium(2+)
  Protein: A9V8N9 - Predicted protein - Monosiga brevicollis (Choanoflagellate) - 6 TMS

1.A.77.1.14  Mitochondrial calcium uniporter of 297 aas.
  Example: MCU of Leishmania donovani [Euglenozoa]
  Substrates: calcium(2+)
  Protein: E9BBC3 - Uncharacterized protein - Leishmania donovani (strain BPK282A1) - 2 TMS

1.A.77.1.15  MCU of 488 aas and 2 TMSs. The 3.8 Å cryoEM structure has been solved (Nguyen et al. 2018). The channel is a homotetramer with two-fold symmetry in its amino-terminal domain (NTD) that adopts a structure similar to that of human MCU. The NTD assembles as a dimer of dimers to form a tetrameric ring that connects to the transmembrane domain through an elongated coiled-coil domain. The ion-conducting pore domain maintains four-fold symmetry, with the selectivity filter positioned at the start of the pore-forming TM2 helix. The aspartate and glutamate sidechains of the conserved DIME motif are oriented towards the central axis and separated by one helical turn (Nguyen et al. 2018).
  Example: MCU of the fungus, Neosartorya fischeri
  Substrates: calcium atom
  Protein: mcu (A1CWT6) - Calcium uniporter protein, mitochondrial - Aspergillus fischeri (strain ATCC 1020 / DSM 3700 / CBS 544.65 / FGSC A1164 / JCM 1740 / NRRL 181 / WB 181) (Neosartorya fischeri) - 2 TMS
  Structures: 6D7W, 6D80

1.A.77.1.16  Mitochondrial calcium uniporter protein, MCU, of 302 aas and 2 TMSs. It interacts with subunit c of the ATP synthase (Huang and Docampo 2020).
  Example: MCU of Trypanosoma cruzi
  Substrates: calcium(2+)
  Protein: RNC57936.1 - putative calcium uniporter protein, mitochondrial - Trypanosoma cruzi - 2 TMS

1.A.77.1.17  CMU of 248 aas and 2 TMSs. It functions together with the EMRE regulatory protein (TC#8.A.45.1.6). MCU and EMRE form the minimal functional unit of the mitochondrial calcium uniporter complex in metazoans. Wang et al. 2020 functionally reconstituted an MCU-EMRE complex from the red flour beetle, Tribolium castaneum, and determined a cryo-EM structure of the complex at 3.5 Å resolution. They demonstrated Ca2+ uptake into proteoliposomes containing the purified complex. Uptake depended on EMRE as well as cardiolipin. The structure revealed a tetrameric channel with a single ion pore. EMRE was located at the periphery of the transmembrane domain and associates primarily with the first TMS of MCU. Coiled-coil and juxtamembrane domains within the matrix portion of the complex adopt markedly different conformations than in a structure of a human MCU-EMRE complex, suggesting that the structures represent different conformations of these functionally similar metazoan channels (Wang et al. 2020).
  Example: Mcu of Tribolium castaneum
  Substrates: calcium(2+)
  Protein: MCU (D6WIX5) - Calcium uniporter protein, mitochondrial - Tribolium castaneum (Red flour beetle) - 2 TMS - Membrane / Multi-pass membrane protein

1.A.77.2.1  Putative Mg2+ transporter, AtpZ
  Example: AtpZ of Helicobacter pylori (Q1CUJ6) [Proteobacteria]
  Substrates: magnesium(2+)
  Protein: Q1CUJ6 - Putative uncharacterized protein - Helicobacter pylori (strain HPAG1) - 2 TMS
  PMIDs: 16788065

1.A.77.2.2  AtpZ homologue (125 aas; 2 TMSs)
  Example: AtpZ homologue of Anaeromyxobacter sp. Fw109-5 (A7HIX1) [Proteobacteria]
  Substrates: cation
  Protein: A7HIX1 - Putative uncharacterized protein - Anaeromyxobacter sp. (strain Fw109-5) - 2 TMS

1.A.77.2.3  AtpZ of 92 aas
  Example: AtpZ of Desulfovibrio vulgaris (A1VF64) [Bacteria]
  Substrates: cation
  Protein: A1VF64 - ATP synthase protein I - Desulfovibrio vulgaris subsp. vulgaris (strain DP4) - 2 TMS
  PMIDs: 19737303

1.A.77.2.4  AtpZ of 106 aas
  Example: AtpZ of Chlorobium tepidum (Q8KGE5) [Bacteria]
  Substrates: cation
  Protein: Q8KGE5 - Putative uncharacterized protein - Chlorobium tepidum - 2 TMS
  PMIDs: 12093901

1.A.77.2.5  AtpZ of 105 aas
  Example: AtpZ of Rhodomicrobium vannielii (E3I7U2) [Bacteria]
  Substrates: cation
  Protein: E3I7U2 - AtpI - Rhodomicrobium vannielii - 2 TMS

1.A.77.2.6  AtpZ of 108 aas
  Example: AtpZ of Maricaulis maris (Q0AMJ5) [α-Proteobacteria]
  Substrates: cation
  Protein: Q0AMJ5 - ATP synthase protein I, putative - Maricaulis maris (strain MCS10) - 2 TMS

1.A.77.2.7  ATP synthase protein Z of 114 aas
  Example: AtpZ of Rhodobacter capsulatus [Bacteria]
  Substrates: cation
  Protein: atpI (O05329) - ATP synthase protein I - Rhodobacter capsulatus (Rhodopseudomonas capsulata) - 2 TMS - Cellular chromatophore membrane / Multi-pass membrane protein
  PMIDs: 9818357

1.A.77.2.8  The Mg2+ uptake channel, AtpZ. Postulated to form homo- and/or hetero oligomers [(AtpZ)n-x (AtpI)x] (Hicks et al., 2003). The AtpI homologue (P22475) is in subfamily 1.A.77.3 and has TC# 1.A.77.3.1.
  Example: The AtpZI Mg2+/Ca2+ channel of Bacillus pseudofirmus AtpZ (Q9EXJ9) [Bacteria]
  Substrates: magnesium(2+)
  Protein: Q9EXJ9 - AtpZ - Bacillus pseudofirmus (strain OF4) - 2 TMS

1.A.77.2.9  AtpZ of 112 aas.
  Example: AtpI of Methanosarcina acetivorans (Q8TN54) [Archaea]
  Substrates: cation
  Protein: MA_RS12665 (Q8TN54) - H(+)-transporting ATP synthase, gene 1 - Methanosarcina acetivorans (strain ATCC 35395 / DSM 2834 / JCM 12185 / C2A) - 2 TMS
  PMIDs: 11932238

1.A.77.2.10  AtpZ homologue of 87 aas.
  Example: AtpZ of Hippea maritima [Proteobacteria]
  Substrates: cation
  Protein: F2LVN2 - Uncharacterized protein - Hippea maritima (strain ATCC 700847 / DSM 10411 / MH2) - 2 TMS

1.A.77.2.11  AtpZ homologue of 90 aas
  Example: AtpZ of Campylobacter curvus [Proteobacteria]
  Substrates: cation
  Protein: A7GXK5 - Arginine biosynthesis bifunctional protein ArgJ - Campylobacter curvus (strain 525.92) - 2 TMS

1.A.77.2.12  AtpZ homologue of 60 aas
  Example: AtpZ homologue of Methanothermococcus okinawensis [Euryarchaeota]
  Substrates: cation
  Protein: F8AM98 - Uncharacterized protein - Methanothermococcus okinawensis (strain DSM 14208 / JCM 11175 / IH1) - 2 TMS

1.A.77.2.13  AtpZ homologue of 80 aas
  Example: AtpZ of Geobacter metallireducens [Proteobacteria]
  Substrates: cation
  Protein: Q39QA5 - ATP synthase-associated magnesium import membrane protein AtpZ - Geobacter metallireducens (strain GS-15 / ATCC 53774 / DSM 7210) - 2 TMS

1.A.77.2.14  AtpZ homologue of 105 aas
  Example: AtpZ of Acidophilium multivorum [Proteobacteria]
  Substrates: cation
  Protein: F0J3I4 - Uncharacterized protein - Acidiphilium multivorum (strain DSM 11245 / JCM 8867 / AIU301) - 2 TMS

1.A.77.2.15  AtpZ homologue of 96 aas
  Example: AtpZ of Tistrella mobilis [Proteobacteria]
  Substrates: cation
  Protein: I3TL52 - F0F1-ATPase subunit - Tistrella mobilis (strain KA081020-065) - 2 TMS

1.A.77.2.16  Putative Mg2+ channel of 113 aas and 2 TMSs. Part of the F-type ATPase (Morales-Rios et al. 2015).
  Example: Magnesium channel of Paracoccus denitrificans
  Substrates: magnesium(2+)
  Protein: A1B620 - Uncharacterized protein - Paracoccus denitrificans (strain Pd 1222) - 2 TMS

1.A.77.2.17  Putative Mg2+ channel, AtpI, that functions with a Na+-transporting F-type ATPase (Soontharapirakkul et al. 2011).
  Example: AtpI of Aphanothece halophytica
  Substrates: magnesium(2+)
  Protein: BAK19933 - BAK19933.1 ApNa+ATPase I subunit - Aphanothece halophytica - 2 TMS

1.A.77.3.1  AtpI of 133 aas, This protein is a part of a two component channel and as such is also listed with TC# 1.A.77.2.8.
  Example: AtpI of Bacillus pseudofirmus [Firmicutes]
  Substrates: cation
  Protein: atpI (P22475) - ATP synthase protein I - Alkalihalophilus pseudofirmus (strain ATCC BAA-2126 / JCM 17055 / OF4) (Bacillus pseudofirmus) - 4 TMS - Cell membrane / Multi-pass membrane protein
  PMIDs: 1833620
  Pfam: PF03899

1.A.77.3.2  ATP synthase protein IBacilli
  Example: AtpI of Bacillus subtilis
  Substrates: cation
  Protein: atpI (P37816) - ATP synthase protein I - Bacillus subtilis (strain 168) - 4 TMS - Cell membrane / Multi-pass membrane protein
  PMIDs: 7961438, 9384377
  Pfam: PF03899

1.A.77.3.3  ATP synthase subunit I
  Example: AtpI of Desulfococcus oleovorans [Bacteria]
  Substrates: cation
  Protein: A8ZVE8 - Putative uncharacterized protein - Desulfococcus oleovorans (strain DSM 6200 / Hxd3) - 3 TMS

1.A.77.3.4  ATP synthase protein IGram-positive bacteria
  Example: AtpI of Bacillus megaterium
  Substrates: cation
  Protein: atpI (P20598) - ATP synthase protein I - Priestia megaterium (strain ATCC 12872 / QMB1551) (Bacillus megaterium) - 3 TMS - Cell membrane / Multi-pass membrane protein
  PMIDs: 2521483
  Pfam: PF03899

1.A.77.3.5  AtpI homologue
  Example: AtpI homologue of Coprococcus catus [Firmicutes]
  Substrates: cation
  Protein: D4J5J5 - ATP synthase I chain - Coprococcus catus GD/7 - 4 TMS

1.A.77.3.6  AtpI homologue of 122aas and 4 TMSs
  Example: AtpI homologue of Paenibacillus mucilaginosus [Firmicutes]
  Substrates: cation
  Protein: F8FH48 - ATP synthase I - Paenibacillus mucilaginosus (strain KNP414) - 4 TMS

1.A.77.3.7  ATP synthase protein I
  Example: AtpI of Vibrio cholerae serotype O1 [Bacteria]
  Substrates: cation
  Protein: atpI (Q9KNG8) - ATP synthase protein I - Vibrio cholerae serotype O1 (strain ATCC 39315 / El Tor Inaba N16961) - 4 TMS - Cell inner membrane / Multi-pass membrane protein
  PMIDs: 10952301
  Pfam: PF03899

1.A.77.3.8  AtpI homologue of 150 aas
  Example: AtpI of Klebsiella pneumoniae [Proteobacteria]
  Substrates: cation
  Protein: C4X3L3 - ATP synthase subunit I - Klebsiella pneumoniae subsp. pneumoniae NTUH-K2044 - 4 TMS

1.A.77.3.9  AtpI homologue of 135 aas
  Example: AtpI of Pseudomonas putida [Proteobacteria]
  Substrates: cation
  Protein: B1JFU8 - ATP synthase I chain - Pseudomonas putida (strain W619) - 4 TMS

1.A.77.3.10  AtpI homologue of 126 aas
  Example: AtpI of Ferrimonas balearica [Proteobacteria]
  Substrates: cation
  Protein: E1SR56 - ATP synthase I chain - Ferrimonas balearica (strain DSM 9799 / CCM 4581 / PAT) - 4 TMS

1.A.77.3.11  AtpI of 126 aas
  Example: AtpI of E. coli [Proteobacteria]
  Substrates: cation
  Protein: S0WRQ6 - ATP synthase I - Escherichia coli KTE31 - 4 TMS

1.A.77.3.12  AtpI homologue of 185 aas
  Example: AtpI of Ralstonia solanacearum [Proteobacteria]
  Substrates: cation
  Protein: D8NKS4 - ATP synthase, protein I (Accesory subunit) - Ralstonia solanacearum CFBP2957 - 4 TMS

1.A.77.3.13  ATP synthase protein I
  Example: AtpI of Mycoplasma gallisepticum ) [Bacteria]
  Substrates: cation
  Protein: atpI (P33250) - ATP synthase protein I - Mycoplasmoides gallisepticum (strain R(low / passage 15 / clone 2)) (Mycoplasma gallisepticum) - 4 TMS - Cell membrane / Multi-pass membrane protein
  PMIDs: 1386735, 12949158

1.A.77.3.14  ATP synthase I, AtpI
  Example: AtpI of Acetohalobium arabaticum [Bacteria]
  Substrates: cation
  Protein: D9QTY9 - ATP synthase I - Acetohalobium arabaticum (strain ATCC 49924 / DSM 5501 / Z-7288) - 4 TMS

1.A.77.3.15  ATP synthase subunit I
  Example: AtpI of Geobacter uraniireducens [Bacteria]
  Substrates: cation
  Protein: A5G9C2 - Putative uncharacterized protein - Geobacter uraniireducens (strain Rf4) - 4 TMS

1.A.77.3.16  ATP synthase I
  Example: AtpI of Fervidobacterium pennivorans [Bacteria]
  Substrates: cation
  Protein: h9ub92 - Fervidobacterium pennivorans

1.A.77.3.17  AtpI of the Na+ ATPase. Essential for assembly of the c-ring of the rotor (Brandt et al. 2013).
  Example: AtpI of Acetobacterium woodii [Firmicutes]
  Substrates: cation
  Protein: Q9RMB7 - UncI homolog - Acetobacterium woodii - 4 TMS

1.A.77.3.18  AtpI homologue of 122 aas and 4 TMSs
  Example: AtpI homologue of Clostridium sticklandii [Firmicutes]
  Substrates: cation
  Protein: E3PTN9 - Putative ATP synthase protein I - Clostridium sticklandii (strain ATCC 12662 / DSM 519 / JCM 1433 / NCIB 10654) - 4 TMS

1.A.77.3.19  AtpI homologue of 109 aas
  Example: AtpI of Thermatoga thermarum [Thermatogae]
  Substrates: cation
  Protein: F7YV77 - Putative uncharacterized protein - Thermotoga thermarum DSM 5069 - 3 TMS

1.A.77.3.20  ATP synthase, subunit I of 117 aas and 4 TMSs
  Example: AtpI of Staphylococcus aureus
  Substrates: cation
  Protein: W8TRQ6 - ATP synthase - Staphylococcus aureus - 4 TMS

1.A.77.3.21  Cyanobacteria
  Example: AtpI of Synechococcus sp.
  Protein: atpI (P08443) - ATP synthase protein I - Synechococcus sp. (strain ATCC 27144 / PCC 6301 / SAUG 1402/1) (Anacystis nidulans) - 2 TMS - Cell membrane / Multi-pass membrane protein
  PMIDs: 3041005, 17211581
  Pfam: PF03899

1.A.77.3.22  ATP snthase subunit I, AtpI of 147 aas
  Example: AtpI of Halothermothrix orenii [Bacteria]
  Substrates: cation
  Protein: B8CZ18 - Putative uncharacterized protein - Halothermothrix orenii (strain H 168 / OCM 544 / DSM 9562) - 4 TMS

1.A.77.3.23  ATP synthase, subunit I, AtpI of 153 aas
  Example: AtpI of Mycobacterium leprae [Bacteria]
  Substrates: cation
  Protein: ML1138 (P53431) - Uncharacterized protein ML1138 - Mycobacterium leprae (strain TN) - 4 TMS - Cell membrane / Multi-pass membrane protein

1.A.77.3.24  AtpI of 255 aas and 4 TM
  Example: AtpI of Galdieria sulfuraria [Red Algae]
  Substrates: cation
  Protein: Gasu_63810 (M2XQQ8) - ATP synthase protein I-like protein - Galdieria sulphuraria (Red alga) - 4 TMS

1.A.77.3.25  Putative AtpI of 122 aas and 4 TMSs
  Example: AtpI of Denitrovibrio acetophilus [Deferribacteres]
  Substrates: cation
  Protein: D4H3H8 - Putative uncharacterized protein - Denitrovibrio acetiphilus (strain DSM 12809 / N2460) - 4 TMS

1.A.77.3.26  Uncharacterized protein of 189 aas and 5 TMSs
  Example: UP of Anaeromyxobacter dehalogenans [Proteobacteria]
  Protein: B8JHM2 - Uncharacterized protein - Anaeromyxobacter dehalogenans (strain 2CP-1 / ATCC BAA-258) - 5 TMS

1.A.77.3.27  AtpI homologue of 133 aas
  Example: AtpI of Leptotrichia buccalis [Fusobacteria]
  Substrates: cation
  Protein: C7NBX6 - ATP synthase I - Leptotrichia buccalis (strain ATCC 14201 / DSM 1135 / JCM 12969 / NCTC 10249) - 4 TMS

1.A.77.3.28  AtpI homologue of 126 aas
  Example: AtpI of Ilyobacter polytrophus [Fusobacteria]
  Substrates: cation
  Protein: Q8KRV5 - I-protein - Ilyobacter tartaricus - 4 TMS

1.A.77.3.29  AtpI homologue of 127 aas
  Example: AtpI of Propionigenium modestum [Fusobacteria]
  Substrates: cation
  Protein: atpI (P29705) - ATP synthase protein I, sodium ion specific - Propionigenium modestum - 2 TMS - Cell membrane / Multi-pass membrane protein

1.A.77.3.30  AtpI homologue of 135 aas
  Example: AtpI of Sebaldella termitidis [Fusobacteria]
  Substrates: cation
  Protein: D1AKR5 - ATP synthase I - Sebaldella termitidis (strain ATCC 33386 / NCTC 11300) - 4 TMS

1.A.77.3.31  AtpI homologue of 164aas and 4 TMSs
  Example: AtpI of Mycoplasma fermentans [Tenericutes]
  Substrates: cation
  Protein: C4XEJ5 - Putative uncharacterized protein - Mycoplasma fermentans (strain ATCC 19989 / NBRC 14854 / NCTC 10117 / PG18) - 4 TMS

1.A.77.3.32  AtpI homologue of 150 aas
  Example: AtpI of Mycoplasma arthritidis [Tenericutes]
  Substrates: cation
  Protein: B3PLV1 - Hypothetical membrane protein - Mycoplasma arthritidis (strain 158L3-1) - 4 TMS

1.A.77.3.33  AtpI homologue of 161 aas. Immunogenic proteins have been evaluated as vaccine candidates against Mycoplasma synoviae (Zhang et al. 2023).
  Example: AtpI of Mycoplasma synoviae [Tenericutes]
  Substrates: cation
  Protein: Q4A5Z7 - Putative uncharacterized protein - Mycoplasma synoviae (strain 53) - 4 TMS

1.A.77.3.34  AtpI of 140 aas and 4 TMSs
  Example: AtpI of Desulfotalea psychrophila [Proteobacteria]
  Substrates: cation
  Protein: Q6AQ30 - Uncharacterized protein - Desulfotalea psychrophila (strain LSv54 / DSM 12343) - 3 TMS

1.A.77.3.35  Putative AtpI of 129 aas and 4 TMSs
  Example: AtpI of Heliobacterium modesticaldum [Firmicutes]
  Substrates: cation
  Protein: B0TI57 - Putative uncharacterized protein - Heliobacterium modesticaldum (strain ATCC 51547 / Ice1) - 4 TMS

1.A.77.3.36  Putative AtpI of 139 aas and 4 TMSs
  Example: AtpI of Candidatus Koribacter versatilis [Acidobacteria]
  Substrates: cation
  Protein: Q1IS50 - Putative uncharacterized protein - Koribacter versatilis (strain Ellin345) - 4 TMS

1.A.77.3.37  Putative AtpI of 133 aas and 4 TMSs
  Example: AtpI of Desulfobacula toluolica [Proteobacteria]
  Substrates: cation
  Protein: K0NGF9 - Conserved uncharacterized protein - Desulfobacula toluolica (strain DSM 7467 / Tol2) - 3 TMS

1.A.77.3.38  Putative AtpI of 140 aas and 4 TMSs
  Example: AtpI of Syntrophus aciditrophicus [Proteobacteria]
  Substrates: cation
  Protein: Q2LVX1 - Hypothetical membrane protein - Syntrophus aciditrophicus (strain SB) - 4 TMS

1.A.77.3.39  Putative AtpI of 256 aas and 4 or 5 TMSs. The N-terminus may include a single TMS plus a hydrophilic domain before the C-terminal AtpI domain.
  Example: AtpI of Chondrus crispus [Rhodophyta (Eukaryote)]
  Substrates: cation
  Protein: CHC_T00010146001 (R7Q4B7) - Putative ATP synthase protein - Chondrus crispus (Carragheen moss) - 4 TMS

1.A.77.3.40  AtpI of 156 aas and 4 TMSs
  Example: AtpI of Paulinella chromatophora [Rhizaria (Eukaryote)]
  Substrates: cation
  Protein: B1X3Y0 - Possible H+-transporting ATP synthase - Paulinella chromatophora - 3 TMS

1.A.77.3.41  Putative AtpI of 119 aas and 4 TMSs
  Example: AtpI of Deferribacter desulfuricans [Deferribacteres]
  Substrates: cation
  Protein: D3P901 - Uncharacterized protein - Deferribacter desulfuricans (strain DSM 14783 / JCM 11476 / NBRC 101012 / SSM1) - 3 TMS

1.A.77.3.42  Putative AtpI of 138 aas and 4 TMSs
  Example: AtpI of Granulicella tundricola [Acidobacteria]
  Substrates: cation
  Protein: E8X4P2 - Uncharacterized protein - Acidobacterium sp. (strain MP5ACTX9) - 4 TMS

1.A.77.3.43  Putative AtpI of 121 aas and 4 TMSs
  Example: AtpI of Thermodesulfovibrio yellowstonii [Nitrospirae]
  Substrates: cation
  Protein: B5YHH9 - Putative uncharacterized protein - Thermodesulfovibrio yellowstonii (strain ATCC 51303 / DSM 11347 / YP87) - 4 TMS

1.A.77.3.44  Putative AtpI of 160 aas and 4 TMSs
  Example: AtpI of Mycoplasma mobile [Tenericutes]
  Substrates: cation
  Protein: Q6KI74 - Putative uncharacterized protein - Mycoplasma mobile (strain ATCC 43663 / 163K / NCTC 11711) - 4 TMS

1.A.77.3.45  ATP synthase I-like protein, AtpI, of 385 aas amd 3 - 4 TMSs.
  Example: AtpI of Chlamydomonas reinhardtii (Chlamydomonas smithii)
  Substrates: cation
  Protein: A8HNA8 - ATP synthase I-like protein - Chlamydomonas reinhardtii - 3 TMS

1.A.77.4.1  Fusion protein with N-terminal 4 TMS AtpI domain and large soluble C-terminal α/β-hydrolase domain.
  Example: Fusion protein of Galdieria sulphuraria [Algae]
  Substrates: cation
  Protein: Gasu_09700 (M2Y797) - Uncharacterized protein - Galdieria sulphuraria (Red alga) - 3 TMS

1.A.77.4.2  Fusion protein with N-terminal 4 TMS AtpI domain and large soluble C-terminal α/β-hydrolase domain.
  Example: Fusion protein of Dictyostelium discoideum [Slime molds]
  Substrates: cation
  Protein: DDB_G0275805 (Q86H82) - Putative uncharacterized protein - Dictyostelium discoideum (Slime mold) - 4 TMS

1.A.77.4.3  Fusion protein with N-terminal 4 TMS AtpI domain and large soluble C-terminal α/β-hydrolase domain.
  Example: Fusion protein of Entamoeba histolytica [Amoeba]
  Substrates: cation
  Protein: C4M7K7 - Putative uncharacterized protein - Entamoeba histolytica - 4 TMS

1.A.77.5.1  AtpI homologue of 147 aas and 4 TMSs. Deletion of the gene encoding the ortholog, cg1360, affects ATP synthase function and enhances production of L-Valine in Corynebacterium glutamicum (Wang et al. 2019).
  Example: AtpI of Corynebacterium diphtheriae [Actinobacteria]
  Substrates: cation
  Protein: H2G2H8 - Integral membrane protein - Corynebacterium diphtheriae (strain 31A) - 4 TMS

1.A.77.5.2  AtpI homologue of 137 aas
  Example: AtpI of Streptomyces avermitilis [Actinobacteria]
  Substrates: cation
  Protein: Q82J77 - Putative ATP synthase protein I - Streptomyces avermitilis (strain ATCC 31267 / DSM 46492 / JCM 5070 / NCIMB 12804 / NRRL 8165 / MA-4680) - 4 TMS

1.A.77.5.3  AtpI homologue of 145 aas
  Example: AtpI of Frankia alni [Actinobacteria]
  Substrates: cation
  Protein: Q0RDA5 - Putative ATP synthase protein I - Frankia alni (strain ACN14a) - 4 TMS

1.A.77.5.4  Putative AtpI of 177 aas and 4 TMSs
  Example: AtpI of Saccharomonospora cyanea
  Substrates: cation
  Protein: H5XHR5 - Putative uncharacterized protein - Saccharomonospora cyanea NA-134 - 4 TMS

1.A.77.5.5  Putative ATP synthase protein I2 of 161 aas and 4 TMSs
  Example: Putative reductase of Actinokineospora spheciospongiae
  Substrates: cation
  Protein: W7J364 - ATP synthase protein I2 - Actinokineospora spheciospongiae - 4 TMS

1.A.77.5.6  Uncharacterized protein of 157 aas and 3-4 TMSs
  Example: UP of Cellulomonas fimi
  Protein: F4H7G9 - Putative uncharacterized protein - Cellulomonas fimi (strain ATCC 484 / DSM 20113 / JCM 1341 / NBRC 15513 / NCIMB 8980 / NCTC 7547) - 4 TMS